Organism: Homo sapiens

Receptors in cell-cell communication lists:
- FGFR1-4: listed by Kirouac 2010

Ligand: fibroblast growth factor 4 (FGF4)